Relations of Homo sapiens LRRC3B in Comparative Toxicogenomics Database, through Pathway Commons
This database curates links between chemicals and genes. Its gene-to-gene pairs are inferred by rule, often only because both genes are linked to the same chemical, so the cited papers may not show a direct effect.

LRRC3B has its expression controlled by NOG [PMID 27188386].
LRRC3B is affected by 5-aza-2'-deoxycytidine [PMID 18377727, 18757430, 18815942]; Arsenic [PMID 25304211]; Arsenic Trioxide [PMID 26705709]; CGP 52608 [PMID 28238834]; acrylamide [PMID 28959563, 32763439]; aflatoxin B1 [PMID 27153756]; all-trans-retinoic acid [PMID 21934132]; benzo[a]pyrene [PMID 27901495]; bis(2-ethylhexyl) phthalate [PMID 31163220]; cyclosporin A [PMID 27989131]; dorsomorphin [PMID 27188386]; entinostat [PMID 26272509, 27188386]; lead(0) [PMID 28903495]; mercury dibromide [PMID 26272509, 27188386]; methylmercury chloride [PMID 28001369]; p-chloromercuribenzoic acid [PMID 26272509, 27188386]; panobinostat [PMID 26272509, 27188386]; pesticide [PMID 29459480]; phenylmercury acetate [PMID 27188386]; rotenone [PMID 29955902]; trichostatin A [PMID 18757430, 24935251, 26272509, 26705709, 27188386]; valproic acid [PMID 23179753, 24383497, 24935251, 25979313, 26272509, 27188386 and 1 more]; vorinostat [PMID 26272509, 27188386].
LRRC3B is in a complex with RORA.